S-adenosylmethioninamine biosynthesis in Photorhabdus laumondii subsp. laumondii (strain DSM 15139 / CIP 105565 / TT01) (Photorhabdus luminescens subsp. laumondii)

Class: Amine and polyamine biosynthesis

Sub-pathway: S-adenosylmethioninamine from S-adenosyl-L-methionine
Step 1 of 1: S-adenosylmethionine decarboxylase proenzyme, gene speD (plu0842), UniProt Q7N893, EC 4.1.1.50
  S-adenosyl-L-methionine + H(+) = S-adenosyl 3-(methylsulfanyl)propylamine + CO2 [RHEA:15981]
  Cofactors: pyruvate
  Function: Catalyzes the decarboxylation of S-adenosylmethionine to S-adenosylmethioninamine (dcAdoMet), the propylamine donor required for the synthesis of the polyamines spermine and spermidine from the diamine putrescine.
  Evidence for the pathway: by sequence model
